Reaction: NADP+ + beta-D-Glucose 6-phosphate <-> H+ + NADPH + 6-Phospho-D-glucono-1,5-lactone (SABIO-RK)

Saccharomyces cerevisiae: glucose-6-phosphate dehydrogenase (EC 1.1.1.49), ZWF1 (P11412). Source: Quantitative determination of the anomerase activity of glucosephosphate isomerase frombaker`s yeast (PMID 236482).
  NADP+ + beta-D-Glucose 6-phosphate => NADPH + 6-Phospho-D-glucono-1,5-lactone + H+